RB1 (RB transcriptional corepressor 1)
Homo sapiens, OmniPath curated transcription factor targets

Targets, with the resources that list them (31):
- ATF2 (activating transcription factor 2): CollecTRI, TRRUST; PMID 7702750
- BIRC5 (baculoviral IAP repeat containing 5): CollecTRI, TRRUST; PMID 18504435
- BRCA1 (BRCA1 DNA repair associated): CollecTRI, TRRUST; PMID 20068145
- CDH1 (cadherin 1): CollecTRI, TRRUST; PMID 12391156
- CDK1 (cyclin dependent kinase 1): CollecTRI, TRRUST; PMID 8270002
- CDKN1A (cyclin dependent kinase inhibitor 1A): CollecTRI, TRRUST; PMID 14527674, 9671466
- DDIT3 (DNA damage inducible transcript 3): CollecTRI, TRRUST; PMID 20971808
- DHFR (dihydrofolate reductase): CollecTRI, TRRUST; PMID 9671466
- DNMT3A (DNA methyltransferase 3 alpha): CollecTRI, TRRUST; PMID 22733537
- E2F1 (E2F transcription factor 1): CollecTRI, TRRUST; PMID 11939591, 12460790, 1534305, 21602887, 8575214, 9326598, 9400991, 9671466
- E2F2 (E2F transcription factor 2): CollecTRI, TRRUST; PMID 9671466
- E2F3 (E2F transcription factor 3): CollecTRI, TRRUST; PMID 20428827
- EBNA1BP2 (EBNA1 binding protein 2): CollecTRI, TRRUST; PMID 22169551
- ELF1 (E74 like ETS transcription factor 1): CollecTRI, TRRUST; PMID 7702750
- FGFR1 (fibroblast growth factor receptor 1): CollecTRI, TRRUST; PMID 19303924
- FOS (Fos proto-oncogene, AP-1 transcription factor subunit): CollecTRI, TRRUST; PMID 1909121, 7680889
- HBP1 (HMG-box transcription factor 1): CollecTRI, TRRUST; PMID 16966377
- IGF1 (insulin like growth factor 1): CollecTRI, TRRUST; PMID 18281476
- MAP3K5 (mitogen-activated protein kinase kinase kinase 5): CollecTRI, TRRUST; PMID 19610065
- MYC (MYC proto-oncogene, bHLH transcription factor): CollecTRI, TRRUST; PMID 10200487, 7680889, 9671466
- PCNA (proliferating cell nuclear antigen): CollecTRI, TRRUST; PMID 9671466
- PPARG (peroxisome proliferator activated receptor gamma): CollecTRI, TRRUST; PMID 20971808
- RB1 (RB transcriptional corepressor 1): CollecTRI, TRRUST; PMID 8264596
- RBL1 (RB transcriptional corepressor like 1): CollecTRI, TRRUST; PMID 9671466
- SFTPD (surfactant protein D): CollecTRI, TRRUST; PMID 11596110
- SP1 (Sp1 transcription factor): CollecTRI, TRRUST; PMID 7702750
- TFDP1 (transcription factor Dp-1): CollecTRI, TRRUST; PMID 8223441
- TGFBI (transforming growth factor beta induced): CollecTRI, TRRUST; PMID 7680889
- TP53BP2 (tumor protein p53 binding protein 2): CollecTRI, TRRUST; PMID 19610065
- VEGFA (vascular endothelial growth factor A): CollecTRI, TRRUST; PMID 16007189
- WRN (WRN RecQ like helicase): CollecTRI, TRRUST; PMID 11896071
